Relations of Homo sapiens OR1L1 in Comparative Toxicogenomics Database, through Pathway Commons
Pathway Commons computed the links between genes from records about chemicals. Many just mean that two genes share a chemical or a treatment in the cited papers.

OR1L1 is affected by CGP 52608 [PMID 28238834]; aflatoxin B1 [PMID 27153756]; bisphenol A [PMID 29275510].
OR1L1 is in a complex with RORA.